# Salidroside
KEGG compound C06046
Also called: p-Hydroxyphenethyl alcohol 1-O-beta-D-glucoside; Tyrosol glucoside

Properties
Formula: C14H20O7
Exact mass: 300.1209
Mol weight: 300.30

Reactions
4-Hydroxyphenylethanol + UDP-glucose <=> Salidroside + UDP (R05083, EC 2.4.1.-)

Pathways
Tyrosine metabolism (map00350)
Metabolic pathways (map01100)

Classification
Glycosides > O-glycosides > Phenolic glycosides

Cross-references
CAS: 10338-51-9
PubChem: 8317
KNApSAcK: C00031274
NIKKAJI: J15.618C
